The electron flow system from M
Vitamin K2 in Electron Transport System: Are Enzymes Involved in Vitamin K2 Biosynthesis Promising Drug Targets?. Michio Kurosu, et al. Molecules. 2010 Mar;15(3):1531-1553. PMC6257245, F3

The electron flow system from M. tuberculosis as example of menaquinone mediated energetic pathway.

Possible Mus musculus genes, matched automatically to the figure's text: H20, bd, oh
